Curated chemical-gene interactions, Comparative Toxicogenomics Database
Organism: Danio rerio

Effects on cell and tissue processes:
- [[chromic chloride results in increased abundance of Chromium] which affects lipid metabolic process] which results in decreased abundance of the compound, in Embryo, Nonmammalian (PMID 36727205)
- [[Potassium Dichromate results in increased abundance of Chromium] which affects lipid metabolic process] which results in decreased abundance of the compound, in Embryo, Nonmammalian (PMID 36727205)

Compound: 5,12,20-trihydroxy-6,8,10,14-eicosatetraenoic acid (MeSH C031571)
